# F;N
Organism: Homo sapiens
Source: CancerGeneCensus, mutation type

Members (5):
CDKN1A, FANCF, FUBP1, PRPF40B, TMEM127